Regulon: UreR regulon
Organism: Pseudomonas syringae pv. tomato str. DC3000
Source: RegPrecise 3
Regulator type: Transcription factor
Size: 5 genes in 2 operons
Method: comparative genomics reconstruction; positions are relative to the first gene's start codon
Regulator family: GntR/Others
Regulator locus tag: PSPTO5244
Regulog: UreR - Pseudomonadaceae

Regulated operons:
Operon ureR
  Sites: ACTGGTCTGACCAGT at -141 (score 5.9); ACTGGACTGACTGGC at -25 (score 4.1); ACTGGCCTGAACAGT at -16 (score 4.6)
  ureR (PSPTO5244): Transcriptional regulator, GntR family
Operon ureA-ureB-ureC-ureD
  Sites: ACTGTTCAGGCCAGT at -249 (score 4.6); GCCAGTCAGTCCAGT at -240 (score 4.1); ACTGGTCAGACCAGT at -124 (score 5.9)
  ureA (PSPTO5245): Amino acid ABC transporter, periplasmic amino acid-binding protein
  ureB (PSPTO5246): Amino acid ABC transporter, permease protein
  ureC (PSPTO5247): Amino acid ABC transporter, permease protein
  ureD (PSPTO5248): Amino acid ABC transporter, ATP-binding protein
